Snai2: innate immunity interactions
Curated in InnateDB. Organism: Mus musculus.

Snai2 physically interacts with Cdh1 (physical interaction; Cdh1 dna). electrophoretic mobility supershift assay, PMID 12508111